MNXR135205: L-Alanyl-tRNA:phosphatidylglycerol alanyltransferase

Reaction: Phosphatidylglycerol + L-Alanyl-tRNA = a 1,2-diacyl-sn-glycero-3-phospho-1'-(3'-O-L-alanyl)-sn-glycerol + tRNA
Not balanced or not checked.
Compounds:
- Phosphatidylglycerol (MNXM725992; seedM:cpd11652), C8H12O10P*2, charge -1, SMILES [*]C(=O)OC[C@H](COP(=O)([O-])OC[C@@H](O)CO)OC([*])=O
- L-Alanyl-tRNA (MNXM741305; seedM:cpd11770)
- a 1,2-diacyl-sn-glycero-3-phospho-1'-(3'-O-L-alanyl)-sn-glycerol (MNXM730780; chebi:75793), C11H18NO11P*2, charge 0, SMILES [*]C(=O)OC[C@H](COP(=O)([O-])OC[C@@H](O)COC(=O)[C@H](C)[NH3+])OC([*])=O
- tRNA (MNXM91319; keggC:C00066), C15H25O16P2*3, charge 0, SMILES [*][C@@H]1O[C@H](COP(=O)(O)O[C@H]2[C@@H](O)[C@H]([*])O[C@@H]2COP(=O)(O)O[C@H]2[C@@H](O)[C@H]([*])O[C@@H]2CO)[C@@H](O)[C@H]1O
EC numbers: 2.3.2.11 (alanylphosphatidylglycerol synthase)

The same reaction in each source database:
- ModelSEED rxn06301 (L-Alanyl-tRNA:phosphatidylglycerol alanyltransferase; R03039): Phosphatidylglycerol + L-Alanyl-tRNA = 3-O-L-Alanyl-1-O-phosphatidylglycerol + tRNA
